Pathway figure: Genome-Wide Analyses of Proteome and Acetylome in Zymomonas mobilis Under N2-Fixing Condition
Paper: Genome-Wide Analyses of Proteome and Acetylome in Zymomonas mobilis Under N2-Fixing Condition. Ayesha Nisar, et al. Front Microbiol. 2021;12:740555. PMC8600466, F7

Caption: Regulation and acetylation of proteins in metabolic pathways of central carbon metabolism and nitrogen fixation in Z. mobilis in the present study. On the left side (A) the Entner–Doudoroff (ED) pathway, glycolysis, ethanol fermentation pathway and TCA cycle are shown. On the right side, nifA-regulated N-fixing island (B) and nitrogen fixation (C) are shown. Both of the metabolic circuits are connected in the center (D) by the ammonia assimilation pathway (GS/GOGAT cycle). At the bottom (E) the regulation of nitrogen fixation is depicted, where nifA acts as a master regulator to control the expression of nitrogen-fixing genes, and the activities of GS and nifA are putatively regulated by PII regulatory proteins. Whereas, concentrations of the regulatory metabolites glutamine and 2-oxoglutarate (2-OG) putatively regulate the interactions of PII proteins by their uridylylation (PII-UMP). The gene IDs in red color represent the up-regulated proteins, in blue color represents the downregulated proteins, and in green color represents the proteins that were not expressed differentially. The differentially acetylated proteins are shown with a small star in red color. The phosphorylated proteins () are shown with a small triangle in blue color. All the pathways, reactions, and metabolites are consistent with the KEGG database record of Z. mobilis.
